A compound

Properties
  Formula: C6H12O7
  Exact mass: 196.0583
  Mol weight: 196.16

Reactions
  this compound + NAD+ <=> 5-Dehydro-D-gluconate + NADH + H+ (R05683, EC 1.1.1.264, 1.1.1.366)
  this compound + NADP+ <=> 5-Dehydro-D-gluconate + NADPH + H+ (R05684, EC 1.1.1.264)
  this compound + NADP+ <=> 2-Dehydro-L-idonate + NADPH + H+ (R08880, EC 1.1.1.215)

The compound described above: L-Idonate
KEGG compound C00770

Cross-references
  CAS: 1114-17-6
  PubChem: 4032
  NIKKAJI: J2.730.576H
